Dactinomycin
Aquarana catesbeiana, Comparative Toxicogenomics Database, MeSH D003609

Interactions in context:
- Dactinomycin inhibits the reaction [Triiodothyronine inhibits the reaction [CRH protein results in increased secretion of TSHB protein]] (PMID 17959175)
